Organism: Erythrobacter litoralis (strain HTCC2594)

Member: Acyl carrier protein, gene acpP (ELI_03985), UniProt Q2NBQ2
  Location: Cytoplasm
  Function: Carrier of the growing fatty acid chain in fatty acid biosynthesis.
  Evidence for the pathway: by sequence model
Member: Beta-ketoacyl-[acyl-carrier-protein] synthase III, gene fabH (ELI_08620), UniProt Q2N925, EC 2.3.1.180
  malonyl-[ACP] + acetyl-CoA + H(+) = 3-oxobutanoyl-[ACP] + CO2 + CoA [RHEA:12080]
  Location: Cytoplasm
  Function: Catalyzes the condensation reaction of fatty acid synthesis by the addition to an acyl acceptor of two carbons from malonyl-ACP. Catalyzes the first condensation reaction which initiates fatty acid synthesis and may therefore play a role in governing the total rate of fatty acid production. Possesses both acetoacetyl-ACP synthase and acetyl transacylase activities. Its substrate specificity determines the biosynthesis of branched-chain and/or straight-chain of fatty acids.
  Evidence for the pathway: by sequence model

Pathway: fatty acid biosynthesis (lipid metabolism) in Erythrobacter litoralis (strain HTCC2594).
